Organism: Homo sapiens
Source: DisGeNet, disease

Members (6):
- CTNNB1, FZD4, LRP5, NDP, TSPAN12, ZNF408

Category: Familial Exudative Vitreoretinopathy